Equation: 5 malonyl-CoA + 4 H(+) = 5,7-dihydroxy-2-methyl-4H-chromen-4-one + 5 CO2 + 5 CoA + H2O
Left side:
- 5 x malonyl-CoA [malonyl-CoA(5−)]: CHEBI:57384; formula C24H33N7O19P3S, charge -5; SMILES CC(C)(COP(=O)([O-])OP(=O)([O-])OC[C@H]1O[C@@H](n2cnc3c(N)ncnc32)[C@H](O)[C@@H]1OP(=O)([O-])[O-])[C@@H](O)C(=O)NCCC(=O)NCCSC(=O)CC(=O)[O-]
- 4 x H(+) [hydron]: CHEBI:15378; formula H, charge 1; SMILES [H+]
Right side:
- 5,7-dihydroxy-2-methyl-4H-chromen-4-one [noreugenin(1−)]: CHEBI:77977; formula C10H7O4, charge -1; SMILES Cc1cc(=O)c2c(O)cc([O-])cc2o1
- H2O [water]: CHEBI:15377; formula H2O, charge 0; SMILES O
- 5 x CO2 [carbon dioxide]: CHEBI:16526; formula CO2, charge 0; SMILES O=C=O
- 5 x CoA [coenzyme A(4−)]: CHEBI:57287; formula C21H32N7O16P3S, charge -4; SMILES CC(C)(COP(=O)([O-])OP(=O)([O-])OC[C@H]1O[C@@H](n2cnc3c(N)ncnc32)[C@H](O)[C@@H]1OP(=O)([O-])[O-])[C@@H](O)C(=O)NCCC(=O)NCCS
Reaction SMILES (left to right): CC(C)(COP(=O)([O-])OP(=O)([O-])OC[C@H]1O[C@@H](N2C=NC3=C2N=CN=C3N)[C@H](O)[C@@H]1OP(=O)([O-])[O-])[C@@H](O)C(=O)NCCC(=O)NCCSC(=O)CC(=O)[O-].CC(C)(COP(=O)([O-])OP(=O)([O-])OC[C@H]1O[C@@H](N2C=NC3=C2N=CN=C3N)[C@H](O)[C@@H]1OP(=O)([O-])[O-])[C@@H](O)C(=O)NCCC(=O)NCCSC(=O)CC(=O)[O-].CC(C)(COP(=O)([O-])OP(=O)([O-])OC[C@H]1O[C@@H](N2C=NC3=C2N=CN=C3N)[C@H](O)[C@@H]1OP(=O)([O-])[O-])[C@@H](O)C(=O)NCCC(=O)NCCSC(=O)CC(=O)[O-].CC(C)(COP(=O)([O-])OP(=O)([O-])OC[C@H]1O[C@@H](N2C=NC3=C2N=CN=C3N)[C@H](O)[C@@H]1OP(=O)([O-])[O-])[C@@H](O)C(=O)NCCC(=O)NCCSC(=O)CC(=O)[O-].CC(C)(COP(=O)([O-])OP(=O)([O-])OC[C@H]1O[C@@H](N2C=NC3=C2N=CN=C3N)[C@H](O)[C@@H]1OP(=O)([O-])[O-])[C@@H](O)C(=O)NCCC(=O)NCCSC(=O)CC(=O)[O-].[H+].[H+].[H+].[H+]>>CC1=CC(=O)C2=C(/C=C([O-])\C=C/2O)O1.O=C=O.O=C=O.O=C=O.O=C=O.O=C=O.CC(C)(COP(=O)([O-])OP(=O)([O-])OC[C@H]1O[C@@H](N2C=NC3=C2N=CN=C3N)[C@H](O)[C@@H]1OP(=O)([O-])[O-])[C@@H](O)C(=O)NCCC(=O)NCCS.CC(C)(COP(=O)([O-])OP(=O)([O-])OC[C@H]1O[C@@H](N2C=NC3=C2N=CN=C3N)[C@H](O)[C@@H]1OP(=O)([O-])[O-])[C@@H](O)C(=O)NCCC(=O)NCCS.CC(C)(COP(=O)([O-])OP(=O)([O-])OC[C@H]1O[C@@H](N2C=NC3=C2N=CN=C3N)[C@H](O)[C@@H]1OP(=O)([O-])[O-])[C@@H](O)C(=O)NCCC(=O)NCCS.CC(C)(COP(=O)([O-])OP(=O)([O-])OC[C@H]1O[C@@H](N2C=NC3=C2N=CN=C3N)[C@H](O)[C@@H]1OP(=O)([O-])[O-])[C@@H](O)C(=O)NCCC(=O)NCCS.CC(C)(COP(=O)([O-])OP(=O)([O-])OC[C@H]1O[C@@H](N2C=NC3=C2N=CN=C3N)[C@H](O)[C@@H]1OP(=O)([O-])[O-])[C@@H](O)C(=O)NCCC(=O)NCCS.[H]O[H]
Status: approved, chemically balanced.

Enzymes curated in Swiss-Prot (1 proteins, 1 organisms):
- Aloe arborescens (Kidachi aloe): (Q58VP7; experimental; PMID:15686354)

Literature: PMID:15686354

Enzyme classification: EC 2.3.1.216, 5,7-dihydroxy-2-methylchromone synthase
Cross-references: MetaCyc RXN-11; KEGG R10238
Rhea entry RHEA:34839.
